Malondialdehyde (part 8 of 8)
Mus musculus, Comparative Toxicogenomics Database, MeSH D008315

- salvianolic acid A inhibits the reaction [[[sodium arsenite results in increased abundance of Arsenic] which results in increased lipid oxidation] which results in increased abundance of Malondialdehyde], in Tissues (PMID 37879473)
- salvianolic acid B inhibits the reaction [[Cisplatin results in increased lipid oxidation] which results in increased abundance of Malondialdehyde], in Myocardium (PMID 33952797)
- secoisolariciresinol diglucoside inhibits the reaction [[Asbestos, Crocidolite results in increased lipid oxidation] which results in increased abundance of Malondialdehyde], in Macrophages, Peritoneal, Cells, Cultured (PMID 26938529)
- selenomethylselenocysteine inhibits the reaction [[Diethylhexyl Phthalate results in increased lipid oxidation] which results in increased abundance of Malondialdehyde], in Testis (PMID 39360521)
- selenomethylselenocysteine inhibits the reaction [[mono-(2-ethylhexyl)phthalate results in increased lipid oxidation] which results in increased abundance of Malondialdehyde], in Sertoli Cells, Cell Line, Transformed (PMID 39360521)
- Sevoflurane inhibits the reaction [[Sevoflurane results in increased lipid oxidation] which results in increased abundance of Malondialdehyde], in Hippocampus, Neurons, Cell Line, Transformed (PMID 39182851)
- [Sevoflurane results in increased lipid oxidation] which results in increased abundance of Malondialdehyde, in Hippocampus, Neurons, Cell Line, Transformed (PMID 39182851)
- SGMS2 protein promotes the reaction [[Oxygen deficiency results in increased lipid oxidation] which results in increased abundance of Malondialdehyde], in Myocytes, Cardiac, Cells, Cultured (PMID 33111559)
- Sildenafil Citrate inhibits the reaction [[Paroxetine results in increased lipid oxidation] which results in increased abundance of Malondialdehyde], in Testis (PMID 36740106)
- Sildenafil Citrate inhibits the reaction [[Paroxetine results in increased lipid oxidation] which results in increased abundance of Malondialdehyde], in Epididymis (PMID 36740106)
- [Silicon Dioxide results in increased lipid oxidation] which results in increased abundance of Malondialdehyde, in RAW 264.7 Cells, Macrophages (PMID 37075931)
- Silymarin inhibits the reaction [[Carbon Tetrachloride results in increased lipid oxidation] which results in increased abundance of Malondialdehyde], in Liver (PMID 29250925)
- Silymarin inhibits the reaction [[Doxorubicin results in increased lipid oxidation] which results in increased abundance of Malondialdehyde], in Liver (PMID 36811345)
- Silymarin inhibits the reaction [[Irinotecan results in increased lipid oxidation] which results in increased abundance of Malondialdehyde], in Liver (PMID 28454924)
- Silymarin inhibits the reaction [[[Lipopolysaccharides co-treated with Galactosamine] results in increased lipid oxidation] which results in increased abundance of Malondialdehyde], in Liver (PMID 35691465)
- Silymarin inhibits the reaction [[Paraquat results in increased lipid oxidation] which results in increased abundance of Malondialdehyde], in Macrophages, Cell Line (PMID 29054699)
- [[Silymarin results in decreased response to formaldehyde] which results in decreased lipid oxidation] which results in decreased abundance of Malondialdehyde, in Foot (PMID 28422384)
- [[Silymarin results in decreased response to formaldehyde] which results in decreased lipid oxidation] which results in decreased abundance of Malondialdehyde, in Liver (PMID 28422384)
- SIRT1 protein inhibits the reaction [[tert-Butyl Alcohol results in increased lipid oxidation] which results in increased abundance of Malondialdehyde], in Hippocampus, Neurons, Cell Line (PMID 29134718)
- SIRT6 gene mutant form promotes the reaction [[Doxorubicin results in increased lipid oxidation] which results in increased abundance of Malondialdehyde], in Heart (PMID 34713381)
- [[sodium arsenate results in increased abundance of Arsenic] which results in increased lipid oxidation] which results in increased abundance of Malondialdehyde, in Serum (PMID 37759824)
- [sodium arsenate results in increased lipid oxidation] which results in increased abundance of Malondialdehyde, in Testis (PMID 30503583)
- [[sodium arsenite co-treated with Potassium Dichromate co-treated with coenzyme Q10] results in increased lipid oxidation] which results in increased abundance of Malondialdehyde, in Liver (PMID 39177155)
- [[sodium arsenite co-treated with Potassium Dichromate] results in increased lipid oxidation] which results in increased abundance of Malondialdehyde, in Liver (PMID 39177155)
- [[sodium arsenite results in increased abundance of Arsenic] which results in increased lipid oxidation] which results in increased abundance of Malondialdehyde, in Serum (PMID 36689145)
- [[sodium arsenite results in increased abundance of Arsenic] which results in increased lipid oxidation] which results in increased abundance of Malondialdehyde, in Colon (PMID 38881217)
- [[sodium arsenite results in increased abundance of Arsenic] which results in increased lipid oxidation] which results in increased abundance of Malondialdehyde, in Tissues (PMID 37879473)
- [sodium arsenite results in increased lipid oxidation] which results in increased abundance of Malondialdehyde, in Liver (PMID 25367288, 26473898, 27723467)
- [sodium arsenite results in increased lipid oxidation] which results in increased abundance of Malondialdehyde, in Kidney (PMID 26473898)
- [sodium arsenite results in increased lipid oxidation] which results in increased abundance of Malondialdehyde, in Lung (PMID 28843991)
- [sodium arsenite results in increased lipid oxidation] which results in increased abundance of Malondialdehyde, in Brain (PMID 35547012)
- [sodium arsenite results in increased lipid oxidation] which results in increased abundance of Malondialdehyde, in Hippocampus (PMID 27165637)
- [sodium arsenite results in increased lipid oxidation] which results in increased abundance of Malondialdehyde, in Neocortex (PMID 27165637)
- [sodium arsenite results in increased lipid oxidation] which results in increased abundance of Malondialdehyde, in Cells (PMID 28365685)
- [Sodium Fluoride results in increased lipid oxidation] which results in increased abundance of Malondialdehyde, in Epididymis (PMID 28918527)
- [Sodium Fluoride results in increased lipid oxidation] which results in increased abundance of Malondialdehyde, in Liver (PMID 29743442)
- [Sodium Fluoride results in increased lipid oxidation] which results in increased abundance of Malondialdehyde (PMID 38823497)
- [Sodium Selenite affects lipid oxidation] which affects the abundance of Malondialdehyde, in Liver (PMID 31659573)
- Sodium Selenite affects the reaction [[cypermethrin results in increased lipid oxidation] which results in increased abundance of Malondialdehyde], in Liver (PMID 31659573)
- Sodium Selenite inhibits the reaction [[[Cadmium co-treated with Arsenic co-treated with Mercury co-treated with Diclofenac co-treated with flumequine] affects lipid oxidation] which results in decreased abundance of Malondialdehyde], in Liver (PMID 38945390)
- Sodium Selenite promotes the reaction [[[Streptozocin co-treated with Dietary Fats] results in increased lipid oxidation] which results in increased abundance of Malondialdehyde], in Liver (PMID 26522834)
- SR 48692 affects the reaction [[Dietary Fats results in increased lipid oxidation] which results in increased abundance of Malondialdehyde], in Testis (PMID 37952698)
- [SR 48692 results in increased lipid oxidation] which results in increased abundance of Malondialdehyde, in Testis (PMID 37952698)
- SRT1720 inhibits the reaction [[tert-Butyl Alcohol results in increased lipid oxidation] which results in increased abundance of Malondialdehyde], in Hippocampus, Neurons, Cell Line (PMID 29134718)
- [[Streptozocin co-treated with Dietary Fats] results in increased lipid oxidation] which results in increased abundance of Malondialdehyde, in Liver (PMID 26522834)
- [Streptozocin results in increased lipid oxidation] which results in increased abundance of Malondialdehyde, in Heart (PMID 24889822)
- [Streptozocin results in increased lipid oxidation] which results in increased abundance of Malondialdehyde, in Sciatic Nerve (PMID 39299373)
- [Streptozocin results in increased lipid oxidation] which results in increased abundance of Malondialdehyde, in Ganglia, Spinal (PMID 39299373)
- [Streptozocin results in increased lipid oxidation] which results in increased abundance of Malondialdehyde, in Spinal Cord (PMID 39299373)
- Sulfasalazine inhibits the reaction [[Acetic Acid results in increased lipid oxidation] which results in increased abundance of Malondialdehyde], in Colon (PMID 26102009)
- Sulfasalazine inhibits the reaction [[Dextran Sulfate results in increased lipid oxidation] which results in increased abundance of Malondialdehyde], in Colon (PMID 38764152)
- [sulforaphane affects lipid oxidation] which results in decreased abundance of Malondialdehyde, in Sertoli Cells, Cell Line, Transformed (PMID 30029485)
- sulforaphane inhibits the reaction [[Cadmium results in increased lipid oxidation] which results in increased secretion of Malondialdehyde], in Testis, Cell Line, Transformed (PMID 30717178)
- [T-2 Toxin results in increased lipid oxidation] which results in increased abundance of Malondialdehyde, in Dentate Gyrus (PMID 26314264)
- Tamoxifen inhibits the reaction [[manganese chloride results in increased lipid oxidation] which results in increased abundance of Malondialdehyde], in Brain (PMID 29183790)
- [Tartrazine results in increased lipid oxidation] which results in increased abundance of Malondialdehyde, in Cerebrum (PMID 31936188)
- [Tartrazine results in increased lipid oxidation] which results in increased abundance of Malondialdehyde, in Cerebellum (PMID 31936188)
- [Tartrazine results in increased lipid oxidation] which results in increased abundance of Malondialdehyde, in Medulla Oblongata (PMID 31936188)
- [[Taurine results in decreased response to hydrostatic pressure] which results in decreased lipid oxidation] which results in decreased abundance of Malondialdehyde, in Heart (PMID 32017914)
- tempol inhibits the reaction [[lipopolysaccharide, E coli O55-B5 results in increased lipid oxidation] which results in increased abundance of Malondialdehyde], in Lung (PMID 38454815)
- [tert-Butyl Alcohol results in increased lipid oxidation] which results in increased abundance of Malondialdehyde, in Hippocampus, Neurons, Cell Line (PMID 29134718)
- [tert-Butylhydroperoxide affects lipid oxidation] which results in increased abundance of Malondialdehyde, in RAW 264.7 Cells (PMID 38053484)
- [Tetradecanoylphorbol Acetate results in increased lipid oxidation] which results in increased abundance of Malondialdehyde, in Skin (PMID 23399806)
- tetrathiomolybdate inhibits the reaction [[cupric chloride results in increased abundance of Copper] promotes the reaction [[[lead acetate results in increased abundance of Lead] which results in increased lipid oxidation] which results in increased abundance of Malondialdehyde]], in Neurons, Cell Line, Transformed (PMID 40010429)
- tetrathiomolybdate inhibits the reaction [[lead acetate results in increased abundance of Lead] promotes the reaction [[[cupric chloride results in increased abundance of Copper] which results in increased lipid oxidation] which results in increased abundance of Malondialdehyde]], in Neurons, Cell Line, Transformed (PMID 40010429)
- [Thioacetamide results in increased lipid oxidation] which results in increased abundance of Malondialdehyde, in Liver (PMID 31935363)
- thymoquinone affects the reaction [[Bleomycin results in increased lipid oxidation] which results in increased abundance of Malondialdehyde], in Testis (PMID 34818114)
- thymoquinone inhibits the reaction [[Thioacetamide results in increased lipid oxidation] which results in increased abundance of Malondialdehyde], in Liver (PMID 31935363)
- [titanium dioxide results in increased lipid oxidation] which results in increased abundance of Malondialdehyde, in Serum (PMID 39580016)
- TLR4 protein affects the reaction [[[Lipopolysaccharides co-treated with IL10 protein] results in increased lipid oxidation] which results in increased abundance of Malondialdehyde], in Liver (PMID 37177863)
- TLR4 protein affects the reaction [[[Lipopolysaccharides co-treated with IL10 protein] results in increased lipid oxidation] which results in increased abundance of Malondialdehyde], in Lung (PMID 37177863)
- TLR4 protein affects the reaction [[Lipopolysaccharides results in increased lipid oxidation] which results in increased abundance of Malondialdehyde], in Spleen (PMID 37177863)
- TLR4 protein affects the reaction [[Lipopolysaccharides results in increased lipid oxidation] which results in increased abundance of Malondialdehyde], in Liver (PMID 37177863)
- TLR4 protein affects the reaction [[Lipopolysaccharides results in increased lipid oxidation] which results in increased abundance of Malondialdehyde], in Lung (PMID 37177863)
- TLR4 protein affects the reaction [TNFRSF1A protein affects the reaction [[[Lipopolysaccharides co-treated with IL10 protein] results in increased lipid oxidation] which results in increased abundance of Malondialdehyde]], in Liver (PMID 37177863)
- TLR4 protein affects the reaction [TNFRSF1A protein affects the reaction [[[Lipopolysaccharides co-treated with IL10 protein] results in increased lipid oxidation] which results in increased abundance of Malondialdehyde]], in Lung (PMID 37177863)
- TLR4 protein affects the reaction [TNFRSF1A protein affects the reaction [[Lipopolysaccharides results in increased lipid oxidation] which results in increased abundance of Malondialdehyde]], in Spleen (PMID 37177863)
- [TLR4 protein co-treated with TNFRSF1A protein] affects the reaction [[[Lipopolysaccharides co-treated with IL10 protein] results in increased lipid oxidation] which results in increased abundance of Malondialdehyde], in Liver (PMID 37177863)
- [TLR4 protein co-treated with TNFRSF1A protein] affects the reaction [[[Lipopolysaccharides co-treated with IL10 protein] results in increased lipid oxidation] which results in increased abundance of Malondialdehyde], in Lung (PMID 37177863)
- TNFRSF1A protein affects the reaction [[[Lipopolysaccharides co-treated with IL10 protein] results in increased lipid oxidation] which results in increased abundance of Malondialdehyde], in Liver (PMID 37177863)
- TNFRSF1A protein affects the reaction [[[Lipopolysaccharides co-treated with IL10 protein] results in increased lipid oxidation] which results in increased abundance of Malondialdehyde], in Lung (PMID 37177863)
- TNFRSF1A protein affects the reaction [[Lipopolysaccharides results in increased lipid oxidation] which results in increased abundance of Malondialdehyde], in Spleen (PMID 37177863)
- TNFRSF1A protein affects the reaction [[Lipopolysaccharides results in increased lipid oxidation] which results in increased abundance of Malondialdehyde], in Liver (PMID 37177863)
- TNFRSF1A protein affects the reaction [[Lipopolysaccharides results in increased lipid oxidation] which results in increased abundance of Malondialdehyde], in Lung (PMID 37177863)
- TNFRSF1A protein affects the reaction [TLR4 protein affects the reaction [[[Lipopolysaccharides co-treated with IL10 protein] results in increased lipid oxidation] which results in increased abundance of Malondialdehyde]], in Liver (PMID 37177863)
- TNFRSF1A protein affects the reaction [TLR4 protein affects the reaction [[[Lipopolysaccharides co-treated with IL10 protein] results in increased lipid oxidation] which results in increased abundance of Malondialdehyde]], in Lung (PMID 37177863)
- TNFRSF1A protein affects the reaction [TLR4 protein affects the reaction [[Lipopolysaccharides results in increased lipid oxidation] which results in increased abundance of Malondialdehyde]], in Spleen (PMID 37177863)
- [toosendanin affects lipid oxidation] which results in increased abundance of Malondialdehyde, in Liver (PMID 36801351)
- [Triclosan results in increased lipid oxidation] which results in increased abundance of Malondialdehyde, in Hippocampus, Neurons, Cell Line, Transformed (PMID 34160118)
- [trimethyltin results in increased lipid oxidation] which results in increased abundance of Malondialdehyde, in Hippocampus (PMID 25895139)
- [triptolide results in increased lipid oxidation] which results in increased abundance of Malondialdehyde, in Liver (PMID 34758665)
- TRPM2 protein affects the reaction [[Cyclophosphamide results in increased lipid oxidation] which results in increased abundance of Malondialdehyde], in Ovary (PMID 39952379)
- TXNRD3 gene mutant form inhibits the reaction [Melatonin inhibits the reaction [[nickel chloride results in increased lipid oxidation] which results in increased abundance of Malondialdehyde]], in Heart (PMID 36421005)
- TXNRD3 gene mutant form promotes the reaction [[nickel chloride results in increased lipid oxidation] which results in increased abundance of Malondialdehyde], in Heart (PMID 36421005)
- undecan-2-one inhibits the reaction [[Particulate Matter results in increased lipid oxidation] which results in increased abundance of Malondialdehyde], in Heart (PMID 35285579)
- [Uranyl Nitrate results in increased lipid oxidation] which results in increased abundance of Malondialdehyde, in Osteoblasts, Cell Line (PMID 26529667)
- [Uranyl Nitrate results in increased lipid oxidation] which results in increased abundance of Malondialdehyde, in Kidney (PMID 26148447)
- [Uric Acid results in increased lipid oxidation] which results in increased abundance of Malondialdehyde, in 3T3-L1 Cells (PMID 30710622)
- [Uric Acid results in increased lipid oxidation] which results in increased abundance of Malondialdehyde, in Kidney Tubules, Epithelial Cells (PMID 39222901)
- vadimezan affects the reaction [P2RX1 protein affects the reaction [[Acetaminophen results in increased lipid oxidation] which results in increased abundance of Malondialdehyde]], in Liver (PMID 37046119)
- [Valproic Acid results in increased lipid oxidation] which results in increased abundance of Malondialdehyde, in Liver (PMID 30273971)
- vanillin inhibits the reaction [[potassium bromate results in increased lipid oxidation] which results in increased abundance of Malondialdehyde], in Liver (PMID 26296324)
- Vardenafil Dihydrochloride inhibits the reaction [[Lithocholic Acid results in increased lipid oxidation] which results in increased abundance of Malondialdehyde], in Liver (PMID 29794447)
- [Vehicle Emissions results in increased lipid oxidation] which results in increased abundance of Malondialdehyde, in Olfactory Bulb (PMID 27865893)
- [Vehicle Emissions results in increased lipid oxidation] which results in increased abundance of Malondialdehyde, in Hippocampus (PMID 27865893)
- [Vehicle Emissions results in increased lipid oxidation] which results in increased abundance of Malondialdehyde, in Cerebellum (PMID 27865893)
- [Vehicle Emissions results in increased lipid oxidation] which results in increased abundance of Malondialdehyde, in Corpus Striatum (PMID 27865893)
- [[Water deficiency co-treated with NG-Nitroarginine Methyl Ester co-treated with Indomethacin co-treated with Iohexol] results in increased lipid oxidation] which results in increased abundance of Malondialdehyde, in Kidney Cortex (PMID 38705399)
- [WNT5A protein results in increased lipid oxidation] which results in increased abundance of Malondialdehyde, in RAW 264.7 Cells, Macrophages (PMID 37075931)
- wogonin inhibits the reaction [[lipopolysaccharide, Escherichia coli O111 B4 results in increased lipid oxidation] which results in increased abundance of Malondialdehyde], in Lung (PMID 26213241)
- Zanamivir inhibits the reaction [[Ethanol results in increased lipid oxidation] which results in increased abundance of Malondialdehyde], in Liver (PMID 39988212)
- [Zearalenone affects lipid oxidation] which results in increased abundance of Malondialdehyde, in Heart (PMID 26231423)
- [Zearalenone results in increased lipid oxidation] which results in increased abundance of Malondialdehyde, in Serum (PMID 36161741)
- ZFP36 protein affects the reaction [[1-Methyl-4-phenylpyridinium results in increased lipid oxidation] which results in increased abundance of Malondialdehyde], in Dopaminergic Neurons, Cell Line (PMID 36435477)
- ZFP36 protein affects the reaction [ACSL4 protein affects the reaction [[1-Methyl-4-phenylpyridinium results in increased lipid oxidation] which results in increased abundance of Malondialdehyde]], in Dopaminergic Neurons, Cell Line (PMID 36435477)
- ZFP36 protein inhibits the reaction [[1-Methyl-4-phenylpyridinium results in increased lipid oxidation] which results in increased abundance of Malondialdehyde], in Dopaminergic Neurons, Cell Line (PMID 36435477)
- [Zinc Oxide analog results in increased lipid oxidation] which results in increased abundance of Malondialdehyde, in Lung (PMID 35247504)
- [Zinc Oxide results in increased lipid oxidation] which results in increased abundance of Malondialdehyde, in Hippocampus (PMID 33247493)
- zinc protoporphyrin inhibits the reaction [8-oxoberberine inhibits the reaction [[[Lipopolysaccharides co-treated with Galactosamine] results in increased lipid oxidation] which results in increased abundance of Malondialdehyde]], in Liver (PMID 35691465)
- 3-methyladenine inhibits the reaction [[Busulfan affects membrane lipid catabolic process] which results in increased abundance of Malondialdehyde], in Testis, Cell Line (PMID 38220133)
- 3-methyladenine inhibits the reaction [[Busulfan affects membrane lipid catabolic process] which results in increased abundance of Malondialdehyde], in Testis (PMID 38220133)
- [Busulfan affects membrane lipid catabolic process] which results in increased abundance of Malondialdehyde, in Testis, Cell Line (PMID 38220133)
- [Busulfan affects membrane lipid catabolic process] which results in increased abundance of Malondialdehyde, in Testis (PMID 38220133)
- [Cisplatin affects membrane lipid catabolic process] which results in increased abundance of Malondialdehyde, in Cochlea (PMID 38490643)
- [Cisplatin affects membrane lipid catabolic process] which results in increased abundance of Malondialdehyde, in Stria Vascularis, Pericytes, Cells, Cultured (PMID 38490643)
- [Cisplatin results in increased membrane lipid catabolic process] which results in increased abundance of Malondialdehyde, in Ovary (PMID 38056807)
- Deferoxamine inhibits the reaction [[Busulfan affects membrane lipid catabolic process] which results in increased abundance of Malondialdehyde], in Testis, Cell Line (PMID 38220133)
- [Ethanol results in increased membrane lipid catabolic process] which results in increased abundance of Malondialdehyde, in Hepatocytes, Cells, Cultured (PMID 27198676)
- ferrostatin-1 inhibits the reaction [[Busulfan affects membrane lipid catabolic process] which results in increased abundance of Malondialdehyde], in Testis, Cell Line (PMID 38220133)
- ferrostatin-1 inhibits the reaction [[Cisplatin results in increased membrane lipid catabolic process] which results in increased abundance of Malondialdehyde], in Ovary (PMID 38056807)
- liensinine inhibits the reaction [[Lipopolysaccharides results in increased membrane lipid catabolic process] which results in increased abundance of Malondialdehyde], in Liver (PMID 38692452)
- [Lipopolysaccharides affects membrane lipid catabolic process] which results in increased abundance of Malondialdehyde, in Kidney (PMID 38135199)
- [Lipopolysaccharides results in increased membrane lipid catabolic process] which results in increased abundance of Malondialdehyde, in Liver (PMID 38692452)
- malvidin inhibits the reaction [[Lipopolysaccharides affects membrane lipid catabolic process] which results in increased abundance of Malondialdehyde], in Kidney (PMID 38135199)
- Quercetin inhibits the reaction [[Cisplatin affects membrane lipid catabolic process] which results in increased abundance of Malondialdehyde], in Cochlea (PMID 38490643)
- Quercetin inhibits the reaction [[Cisplatin affects membrane lipid catabolic process] which results in increased abundance of Malondialdehyde], in Stria Vascularis, Pericytes, Cells, Cultured (PMID 38490643)
- Rosiglitazone inhibits the reaction [[Cisplatin results in increased membrane lipid catabolic process] which results in increased abundance of Malondialdehyde], in Ovary (PMID 38056807)
- [Sunitinib affects membrane lipid catabolic process] which results in increased abundance of Malondialdehyde, in Heart (PMID 38101598)
- [Huang Qi results in increased negative regulation of reactive oxygen species biosynthetic process] which results in decreased abundance of Malondialdehyde, in Liver (PMID 37918281)
- 3,4-di-O-caffeoylquinic acid inhibits the reaction [[lead acetate results in increased positive regulation of reactive oxygen species biosynthetic process] which results in increased abundance of Malondialdehyde], in Brain (PMID 37385299)
- Cannabidiol inhibits the reaction [[perfluorooctane sulfonic acid results in increased positive regulation of reactive oxygen species biosynthetic process] which results in increased abundance of Malondialdehyde], in Kidney (PMID 36988283)
- [Cisplatin results in increased positive regulation of reactive oxygen species biosynthetic process] which results in increased abundance of Malondialdehyde, in Kidney (PMID 37087747)
- [Isoniazid results in increased positive regulation of reactive oxygen species biosynthetic process] which results in increased abundance of Malondialdehyde, in Liver (PMID 25886055)
- [lead acetate results in increased positive regulation of reactive oxygen species biosynthetic process] which results in increased abundance of Malondialdehyde, in Brain (PMID 37385299)
- madecassoside inhibits the reaction [[Cisplatin results in increased positive regulation of reactive oxygen species biosynthetic process] which results in increased abundance of Malondialdehyde], in Kidney (PMID 37087747)
- [perfluorooctane sulfonic acid results in increased positive regulation of reactive oxygen species biosynthetic process] which results in increased abundance of Malondialdehyde, in Kidney (PMID 36988283)
- [[Rifampin co-treated with Isoniazid] results in increased positive regulation of reactive oxygen species biosynthetic process] which results in increased abundance of Malondialdehyde, in Liver (PMID 25886055)
- [Rifampin results in increased positive regulation of reactive oxygen species biosynthetic process] which results in increased abundance of Malondialdehyde, in Liver (PMID 25886055)
- [Isoflurane affects reactive oxygen species metabolic process] which results in increased abundance of Malondialdehyde, in Hippocampus, Neurons, Cell Line, Transformed (PMID 35164634)
- MEG3 protein affects the reaction [[Isoflurane affects reactive oxygen species metabolic process] which results in increased abundance of Malondialdehyde], in Hippocampus, Neurons, Cell Line, Transformed (PMID 35164634)
- [2-Methoxyestradiol affects response to oxidative stress] which results in increased abundance of Malondialdehyde, in Oocytes (PMID 36414027)
- [6-hydroxy-5-((p- sulfophenyl)azo)-2-naphthalenesulfonic acid disodium salt affects response to oxidative stress] which results in increased abundance of Malondialdehyde, in Intestine, Small, Organoids (PMID 33063357)
- Malondialdehyde affects response to toxic substance, in Serum (PMID 23333575)
